Caption: Proposed model for the stimulation of residual normal CLN genes and partial clearance of lipofuscins in NCLs via activation of the PPARα:RXRα pathway
Paper: PPARα and RXRα in the regulation of neuronal ceroid lipofuscinosis genes: implications for Batten disease therapy. Sujyoti Chandra, et al. NeuroImmune Pharm Ther. 2026 Apr 28;NA(NA). PMC13178501, F1
Pathway figure: PPARA and RXRA in the regulation of neuronal ceroid lipofuscinosis genes: implications for Batten disease therapy
